Organism: Salmonella enteritidis PT4 (strain P125109)

Member: Bifunctional polymyxin resistance protein ArnA, gene arnA (SEN2281), UniProt B5R272, EC 2.1.2.13, 1.1.1.305
  UDP-alpha-D-glucuronate + NAD(+) = UDP-beta-L-threo-pentopyranos-4-ulose + CO2 + NADH [RHEA:24702]
  UDP-4-amino-4-deoxy-beta-L-arabinose + (6R)-10-formyltetrahydrofolate = UDP-4-deoxy-4-formamido-beta-L-arabinose + (6S)-5,6,7,8-tetrahydrofolate + H(+) [RHEA:24706]
  Function: Bifunctional enzyme that catalyzes the oxidative decarboxylation of UDP-glucuronic acid (UDP-GlcUA) to UDP-4-keto-arabinose (UDP-Ara4O) and the addition of a formyl group to UDP-4-amino-4-deoxy-L-arabinose (UDP-L-Ara4N) to form UDP-L-4-formamido-arabinose (UDP-L-Ara4FN). The modified arabinose is attached to lipid A and is required for resistance to polymyxin and cationic antimicrobial peptides.
  Evidence for the pathway: by sequence model
Member: UDP-4-amino-4-deoxy-L-arabinose--oxoglutarate aminotransferase, gene arnB (SEN2279), UniProt B5R270, EC 2.6.1.87
  UDP-4-amino-4-deoxy-beta-L-arabinose + 2-oxoglutarate = UDP-beta-L-threo-pentopyranos-4-ulose + L-glutamate [RHEA:24710]
  Cofactors: pyridoxal 5'-phosphate
  Evidence for the pathway: by sequence model
Member: Undecaprenyl-phosphate 4-deoxy-4-formamido-L-arabinose transferase, gene arnC (SEN2280), UniProt B5R271, EC 2.4.2.53
  UDP-4-deoxy-4-formamido-beta-L-arabinose + di-trans,octa-cis-undecaprenyl phosphate = 4-deoxy-4-formamido-alpha-L-arabinopyranosyl di-trans,octa-cis-undecaprenyl phosphate + UDP [RHEA:27722]
  Location: Cell inner membrane; Multi-pass membrane protein
  Evidence for the pathway: by sequence model
Member: Probable 4-deoxy-4-formamido-L-arabinose-phosphoundecaprenol deformylase ArnD, gene arnD (SEN2282), UniProt B5R273, EC 3.5.1.n3
  4-deoxy-4-formamido-alpha-L-arabinopyranosyl di-trans,octa-cis-undecaprenyl phosphate + H2O = 4-amino-4-deoxy-alpha-L-arabinopyranosyl di-trans,octa-cis-undecaprenyl phosphate + formate [RHEA:27734]
  Function: Catalyzes the deformylation of 4-deoxy-4-formamido-L-arabinose-phosphoundecaprenol to 4-amino-4-deoxy-L-arabinose-phosphoundecaprenol. The modified arabinose is attached to lipid A and is required for resistance to polymyxin and cationic antimicrobial peptides.
  Evidence for the pathway: by sequence model
Member: Probable 4-amino-4-deoxy-L-arabinose-phosphoundecaprenol flippase subunit ArnE, gene arnE (SEN2284), UniProt B5R275
  Location: Cell inner membrane; Multi-pass membrane protein
  Function: Translocates 4-amino-4-deoxy-L-arabinose-phosphoundecaprenol (alpha-L-Ara4N-phosphoundecaprenol) from the cytoplasmic to the periplasmic side of the inner membrane.
  Evidence for the pathway: by sequence model
Member: Probable 4-amino-4-deoxy-L-arabinose-phosphoundecaprenol flippase subunit ArnF, gene arnF (SEN2285), UniProt B5R276
  Location: Cell inner membrane; Multi-pass membrane protein
  Function: Translocates 4-amino-4-deoxy-L-arabinose-phosphoundecaprenol (alpha-L-Ara4N-phosphoundecaprenol) from the cytoplasmic to the periplasmic side of the inner membrane.
  Evidence for the pathway: by sequence model
Member: 2-dehydro-3-deoxyphosphooctonate aldolase, gene kdsA (SEN1267), UniProt B5R3K3, EC 2.5.1.55
  D-arabinose 5-phosphate + phosphoenolpyruvate + H2O = 3-deoxy-alpha-D-manno-2-octulosonate-8-phosphate + phosphate [RHEA:14053]
  Location: Cytoplasm
  Evidence for the pathway: by sequence model
Member: 3-deoxy-manno-octulosonate cytidylyltransferase, gene kdsB (SEN0892), UniProt B5QZC2, EC 2.7.7.38
  3-deoxy-alpha-D-manno-oct-2-ulosonate + CTP = CMP-3-deoxy-beta-D-manno-octulosonate + diphosphate [RHEA:23448]
  Location: Cytoplasm
  Evidence for the pathway: by sequence model

Pathway: lipopolysaccharide biosynthesis (bacterial outer membrane biogenesis) in Salmonella enteritidis PT4 (strain P125109).
